One subsystem of OptFlux repository model iAbaylyiV4, a genome-scale metabolic model of Acinetobacter baylyi ADP1: 1 reaction and 1 gene.
The model file names no subsystems; reactions are grouped by the subsystem or pathway that their identifiers have in BiGG, VMH, KEGG or MetaCyc, so a group may be only a fragment of its pathway.

1. malate synthase
   glyoxylate + h2o + acetyl-coa → malate + CoA  (cytosol)
   Genes: ACIAD_RS10675

Subsystem: superpathway of glycol metabolism and degradation